Text mining of the figure suggests these Homo sapiens genes: ICAM1, VCAM1, RHO

Caption: Mechanisms of 5-HT2A receptor antagonist contributing to DM-induced cardiovascular complications. Sarpogrelate, a 5-HT2AR antagonist, has been shown to attenuate diabetes-induced cardiovascular complications, which decrease the blood glucose level, inhibit the release of intercellular adhesion molecule-1 (ICAM-1) and vascular cell adhesion molecule-1 (VCAM-1), and reduce 5-HT-induced contraction in aortas through the PI3K and Rho kinase pathway.
Paper: Serotonin and Its Receptor as a New Antioxidant Therapeutic Target for Diabetic Kidney Disease. Yu Yang, et al. J Diabetes Res. 2017;2017:7680576. PMC5591914, F5
Pathway figure: 5-HT2A receptor antagonist contributing to DM-induced cardiovascular complications
